Organism: Homo sapiens

Regulation collected from pathway and interaction resources:
FOXP3 (Forkhead box protein P3) regulates transcription of [this gene product] [HTRIdb; PMID 20554955]
Binding partners, no direction known: SLC35F6 [HPRD, SPIKE; PMID 16169070]; SPCS3 [HINT, IntAct; PMID 33961781, 34388369]

Intercellular roles and location: intracellular, transmembrane

Target: SEC11A
Identifier: P67812
Protein name: Signal peptidase complex catalytic subunit SEC11A